# IL13-IL13RA2 complex

Organism: Homo sapiens
Source: CORUM
Cell line: in virtro system with human cDNAs
Purification: x-ray crystallography
Reference: PMID 20223216

In contrast to IL-13Ralpha1, IL-13Ralpha2 is not able to form a signaling complex with IL-4Ralpha (PMID:9725226). IL13 binds with high affinity to the receptor IL-13Ralpha2. IL-13Ralpha2 is a IL-13-specific receptor thought to function as a ‘decoy’ and regulator of IL-13 signaling. IL-13Ralpha2 does not signal through a canonical Jak/STAT signaling pathway PMID: 20223216).

Subunits (2):
- IL13 (interleukin 13): Interleukin-13
- IL13RA2 (interleukin 13 receptor subunit alpha 2): Interleukin-13 receptor subunit alpha-2

Synonyms: IL-13-IL-13Ralpha2 complex
Functions: regulation of cytokine-mediated signaling pathway; response to interleukin-13
Drugs: The monoclonal antibody tralokinumab binds to IL-13 and prevents IL-13 from binding to IL-13Ralpha2. (PMID: 27956146; 37554517). Any IL-13 that is not bound by tralokinumab can be bound by IL-13Ralpha2 and is subsequently internalized, regardless of the presence of tralokinumab. (PMID: 37554517).
